A KEGG ortholog group

Pathways
* Oxidative phosphorylation (map00190)
* Metabolic pathways (map01100)
* Two-component system (map02020)

Modules
* Cytochrome bc1 complex respiratory unit (M00151)

The ortholog described above: ubiquinol-cytochrome c reductase cytochrome b/c1 subunit
KEGG ortholog K00410
Symbol: fbcH

Cross-references
* COG: COG1290 COG2857

References
* Thony-Meyer L et al. An unusual gene cluster for the cytochrome bc1 complex in Bradyrhizobium japonicum and its requirement for effective root nodule symbiosis. Cell 57:683-97 (1989) PMID:2541921
* Thony-Meyer L et al. From one gene to two proteins: the biogenesis of cytochromes b and c1 in Bradyrhizobium japonicum. Proc Natl Acad Sci U S A 88:5001-5 (1991) PMID:1647023
